Pathway figure: Proposed model of arrest of maturation/activation of DCs via ILT4 receptor and HLA-G ligand
Paper: Modulation of dendritic cell differentiation by HLA-G and ILT4 requires the IL-6—STAT3 signaling pathway. Siyuan Liang, et al. Proc Natl Acad Sci U S A. 2008 Jun 17;105(24):8357-8362. PMC2448841, F5
Automatic matches of the figure's words to Homo sapiens gene names (unchecked): HLA-G, MYD88, CSK, STAT3, IRF5, TRAF6, TLR4

Caption: Proposed model of arrest of maturation/activation of DCs via ILT4 receptor and HLA-G ligand. HLA-G induces phosphorylation of ILT4 receptor and recruitment of SHP-1 and SHP-2 phosphatases. SHP-2 enhances activation of NF-κB and downstream IL-6 production. IL-6 induces STAT3 activation, which decreases cystatin C level, the endogenous inhibitor of cathepsins, and enhanced cathepsin S activities. Cathepsin S decreased intracellular MHC class II αβ dimer levels, invariant chain (Ii), and H2-DM molecule levels in DCs. The moderate signal generated through TLR4 leads to modest induction of IL-12 and IL-6, therefore additionally enhancing IL-6 production.
